Organism: Homo sapiens
Source: PhosphoSitePlus kinase-substrate dataset
Notation: residue and position, then seven residues on each side, with modifiable residues in lower case

Substrates (1):
- COL4A3 (collagen type IV alpha 3 chain): S1435 LKGKRGDsGSPATWT in Collagen (in vitro)

Kinase: CERT1 (ceramide transporter 1)
